C1a-C1b:*-O1a:P1b-P1b
KEGG reaction class RC03551 (atom-type changes at the reaction centre, the different atoms and the matched atoms)

Substrate-product pairs:
  Hydroxymethylphosphonate / Methylphosphonate

Reactions:
  Methylphosphonate + 2-Oxoglutarate + Oxygen <=> Hydroxymethylphosphonate + Succinate + CO2 (R12452)
